MNXR103235: Phosphatidylserine decarboxylase (n-C18:1)

Reaction: CO2 (MNXM13) + Phosphatidylethanolamine (dioctadec-11-enoyl, n-C18:1) (MNXM2150) = 2 H(+) (MNXM1) + Phosphatidylserine (dioctadec-11-enoyl, n-C18:1) (MNXM7662)
Mass and charge balanced.
Compounds:
- CO2 (MNXM13; chebi:16526), CO2, charge 0, SMILES O=C=O
- Phosphatidylethanolamine (dioctadec-11-enoyl, n-C18:1) (MNXM2150; biggM:pe181), C41H78NO8P, charge 0, SMILES CCCCCCC=CCCCCCCCCCC(=O)OCC(COP(=O)([O-])OCC[NH3+])OC(=O)CCCCCCCCCC=CCCCCCC
- H(+) (MNXM1; mnx:PROTON), H, charge 1, SMILES [H+]
- Phosphatidylserine (dioctadec-11-enoyl, n-C18:1) (MNXM7662; biggM:ps181), C42H76NO10P, charge -2, SMILES CCCCCCC=CCCCCCCCCCC(=O)OCC(COP(=O)([O-])OCCNC(=O)[O-])OC(=O)CCCCCCCCCC=CCCCCCC
EC numbers: 4.1.1.65 (phosphatidylserine decarboxylase)

The same reaction in each source database:
- BiGG PSD181 (Phosphatidylserine decarboxylase (n-C18:1)): CO2 CO2 + Phosphatidylethanolamine (dioctadec-11-enoyl, n-C18:1) = H+ + Phosphatidylserine (dioctadec-11-enoyl, n-C18:1)
- VMH PSD181: h + phosphatidylserine (dioctadec-11-enoyl, n-C18:1) => Carbon dioxide + phosphatidylethanolamine (dioctadec-11-enoyl, n-C18:1)
